# SCF(TIR1) ubiquitin ligase complex, variant CUL2-RBX1B-ASK21
Organism: Arabidopsis thaliana
Complex Portal accession: CPX-1598
Also called: CRL1 complex; Cullin-RING Ligase 1 complex; Cullin-RING ubiquitin Ligase 1 complex; Cullin-Really Interesting New Gene E3 Ligase 1; Cullin-RING E3 ubiquitin ligase 1; SCF-TIR1 ubiquitin-ligase complex
Assembly: Heterotetramer

SCF-TIR1 is a member of the SCF (Skp1-Cullin-F-box) E3 ubiquitin ligase family, which catalyse the last step of ubiquitination cascade, promoting transfer of ubiquitin from an E2 enzyme to form a covalent bond with a substrate lysine. It perceives auxin signal and degrades Aux/IAA transcription repressors.

Properties: CUL2 is elongated and functions as a scaffold in the complex. ASK21 binds to the N-terminal region of CUL2 and acts as an adapter recruiting the F-box protein TIR1 which binds to indole-3-acetic acid (IAA) and the substrate, Aux/IAA transcription repressors. RBX1A/B binds to the C-terminal cullin-homology domain of CUL2 and recruits E2 enzyme. The leucine-rich repeat domain of TIR1 contains an inositol hexakisphosphate co-factor and recognizes auxin and the Aux/IAA polypeptide substrate through a single surface pocket. Anchored to the base of the TIR1 pocket, auxin binds to a partially promiscuous site. Docked on top of auxin, the Aux/IAA substrate peptide occupies the rest of the TIR1 pocket and completely encloses the hormone-binding site. By filling in a hydrophobic cavity at the protein interface, auxin enhances the TIR1-substrate interactions by acting as a molecular glue.

Gene Ontology: response to auxin (GO:0009733); SCF ubiquitin ligase complex (GO:0019005); auxin-activated signaling pathway (GO:0009734)

Components:
- myo-inositol hexakisphosphate (CHEBI:17401), 1 copy
- zinc(2+) (CHEBI:29105), 3 copies
- TIR1 (Protein TRANSPORT INHIBITOR RESPONSE 1, UniProt Q570C0), 1 copy
- ASK21 (SKP1-like protein 21, UniProt Q8LF97), 1 copy
- RBX1B (RING-box protein 1b, UniProt Q9M2B0), 1 copy
- CUL2 (Cullin-2, UniProt Q9SRZ0), 1 copy

Ligands: indole-3-acetic acid (IAA) (CHEBI:16411)
EC: 2.3.2.27
Evidence: biological system reconstruction evidence based on inference from background scientific knowledge used in manual assertion (ECO:0005547)
References: PMID 21554755, PMID 17410169